MNXR155175: Transport of 5-S-Glutathionyl-Dopamine

Reaction: 5-S-glutathionyl-dopamine [side 1] + H(+) [side 2] + ADP [side 2] + phosphate [side 2] = 5-S-glutathionyl-dopamine [side 2] + ATP [side 2] + H2O [side 2]
Mass and charge balanced. Transport between compartments.

The same reaction in each source database:
- BiGG CE5025t (Transport of 5-S-Glutathionyl-Dopamine): ADP C10H12N5O10P2 [cytosol] + H+ [cytosol] + Phosphate [cytosol] + 5-S-glutathionyl-dopamine [extracellular] = ATP C10H12N5O13P3 [cytosol] + H2O H2O [cytosol] + 5-S-glutathionyl-dopamine [cytosol]
- VMH CE5025t: Water [cytosol] + ATP [cytosol] + 5-S-glutathionyl-dopamine [cytosol] => h [cytosol] + ADP [cytosol] + hydrogenphosphate [cytosol] + 5-S-glutathionyl-dopamine [extracellular]
